MNXR188039: 19-oxotestosterone 2-betahydroxylation

Reaction: 19-oxotestosterone + Reduced flavin + O2 = formate + Flavin + 17beta-estradiol + H2O
Not balanced or not checked.

The same reaction in each source database:
- ModelSEED rxn48501 (19-oxotestosterone 2-betahydroxylation): O2 + 19-Oxotestosterone + Reduced flavin = H2O + Formate + 2 H+ + Estradiol + Flavin
